Data on one enzyme class from the literature (BRENDA)

Takikawa, H.; Stolz, A.; Kaplowitz, N. Purification of a 32.5 kDa monomeric sulfotransferase from rat liver with activity for bile acids and phenolic steroids (1986), FEBS Lett., 207, 193-197.
Organisms: Rattus norvegicus, Rattus norvegicus Sprague-Dawley
Substrates and products: 3'-phosphoadenylyl 5'-phosphosulfate + estradiol -> adenosine 3',5'-bisphosphate + ? [Rattus norvegicus, Rattus norvegicus Sprague-Dawley]; 3'-phosphoadenylyl 5'-phosphosulfate + glycolithocholate -> adenosine 3',5'-bisphosphate + glycolithocholate 3-sulfate [Rattus norvegicus, Rattus norvegicus Sprague-Dawley]; 3'-phosphoadenylyl 5'-phosphosulfate + taurolithocholate -> adenosine 3',5'-bisphosphate + taurolithocholate 3-sulfate [Rattus norvegicus]
Metals and ions: Mg2+ [Rattus norvegicus]
Specific activity: 0.000094 µmol/min/mg (purified enzyme, substrate glycolithocholate) [Rattus norvegicus]; 0.000831 µmol/min/mg (purified enzyme, substrate estradiol) [Rattus norvegicus]
Localisation: cytosol [Rattus norvegicus]
Source tissue: liver [Rattus norvegicus]
Subunits: monomer (1 * 32500, SDS-PAGE) [Rattus norvegicus]
Molecular weight: 32500 Da (gel filtration) [Rattus norvegicus]
pH optimum: 7 (assay at) [Rattus norvegicus]
Temperature optimum: 37 °C (assay at) [Rattus norvegicus]
pI: 5.1 (chromatofocusing) [Rattus norvegicus]
Stability: 20% glycerol stabilizes [Rattus norvegicus]
Purification: from liver, by gel filtration, affinity chromatography, chromatofocusing, and hydroxyapatite chromatography, to homogeneity [Rattus norvegicus]

Collins, R.H.; Lack, L.; Killenberg, P.G. Rat hepatic bile acid sulfotransferase: enzyme response to androgens and estrogens (1987), Am. J. Physiol., 252, G276-G280.
Organisms: Rattus norvegicus
Specific activity: 0.023 µmol/min/mg (purified enzyme from femal rat liver)
Localisation: soluble
Source tissue: kidney; liver
Subunits: x * 29500, SDS-Page
Molecular weight: enzyme appears in different aggregation forms, overview; 29500 Da (x * 29500, SDS-Page)
Purification: by ultracentrifugation, over 75fold by affinity chromatography on PK1B monoclonal antibody resin, which is especially effective with enzyme from female rat livers, and ammonium sulfate precipitation
Renaturation: redissolvation after precipitation with 1-6 M urea

McKinney, S.C.; Collins, R.H.; Killenberg, P.G.; Lack, L. Effect of 6-methylene-4-pregnene-3,20-dione treatment on hepatic bile acid sulfotransferase activity in male rats (1986), Biochem. Pharmacol., 35, 1050-1052.
Organisms: Rattus norvegicus
Activators (+): 6-methylene-4-pregnene-3,20-dione (activates the hepatic enzyme in sham-operated and castrated male rats, effect is counteracted by 5alpha-dihydrotestosterone)
Inhibitors (-): 5alpha-dihydrotestosterone (inhibits the hepatic enzyme in sham-operated and castrated male rats, prevents activation by 6-methylene-4-pregnene-3,20-dione)
Specific activity: 0.000012 µmol/min/mg (castrated male rats with 5alpha-dihydrotestosterone, hepatic enzyme); 0.000017 µmol/min/mg (sham-operated male rats with 5alpha-dihydrotestosterone, hepatic enzyme); 0.000019 µmol/min/mg (sham-operated male rats with 5alpha-dihydrotestosterone and 6-methylene-4-pregnene-3,20-dione, hepatic enzyme); 0.000023 µmol/min/mg (sham-operated male rats, hepatic enzyme); 0.000056 µmol/min/mg (sham-operated male rats with 6-methylene-4-pregnene-3,20-dione, hepatic enzyme); 0.00006 µmol/min/mg (castrated male rats, hepatic enzyme); 0.000083 µmol/min/mg (castrated male rats with 6-methylene-4-pregnene-3,20-dione, hepatic enzyme)
Source tissue: liver

Maghsoudloo, M.; Higgins, M.J.P.; Murphy, G.M. Purification of human fetal hepatic bile acid sulfotransferase (BAST) (1992), Biochem. Soc. Trans., 20, 167S.
Organisms: Homo sapiens
Natural substrates and products: 3'-phosphoadenylyl 5'-phosphosulfate + lithocholate -> adenosine 3',5'-bisphosphate + lithocholate 3-sulfate
Substrates and products: 3'-phosphoadenylyl 5'-phosphosulfate + dehydroepiandrosterone -> adenosine 3',5'-bisphosphate + dehydroepiandrosterone 3-sulfate (i.e. androst-5-ene-3beta-ol-17-one); substrate specificity of enzyme purified in different ways, overview
Specific activity: 0.018 µmol/min/mg (purified enzyme)
Localisation: cytosol
Source tissue: liver (foetal)
Subunits: x * 65000, SDS-PAGE
Molecular weight: 65000 Da (x * 65000, SDS-PAGE)
Purification: from foetal liver cytosol, 760fold, ion exchange chromatography, adenosine 3',5'-bisphosphate affinity chromatography, and gel filtration, overview

Suckling, R.J.; Murphy, G.M.; Higgins, M.J.P. Human liver bile acid sulfotransferase: characterization of the partially purified enzyme (1993), Biochem. Soc. Trans., 21, 447S.
Organisms: Homo sapiens
Natural substrates and products: the sulfation reaction may be a protective mechanism against the hepatotoxic effects of some bile acids in facilitating the excretion
Substrates and products: 3'-phosphoadenylyl 5'-phosphosulfate + dehydroepiandrosterone -> adenosine 3',5'-bisphosphate + dehydroepiandrosterone 3-sulfate (i.e. androst-5-ene-3beta-ol-17-one); 3'-phosphoadenylyl 5'-phosphosulfate + estrone -> adenosine 3',5'-bisphosphate + estrone 7-sulfate; 3'-phosphoadenylyl 5'-phosphosulfate + lithocholate -> adenosine 3',5'-bisphosphate + lithocholate 3-sulfate; 3'-phosphoadenylyl 5'-phosphosulfate + phenol -> adenosine 3',5'-bisphosphate + phenyl sulfate; poor activity with ursodeoxycholate and chenodeoxycholate, enzyme shows quite strict substrate specificity
Inhibitors (-): lithocholate (substrate inhibition); ursodeoxycholate (mixed inhibition type)
Ki: 0.1 mM for ursodeoxycholate
KM: 0.0016 mM for lithocholate
Source tissue: liver
Purification: partially from liver by ion exchange chromatography

Falany, C.N.; Wheeler, J.; Coward, L.; Keehan, D.; Falany, J.L.; Barnes, S. Bioactivation of 7-hydroxymethyl-12-methylbenz[a]anthracene by rat liver bile acid sulfotransferase I (1992), J. Biochem. Toxicol., 7, 241-248.
Organisms: Rattus norvegicus
Natural substrates and products: 3'-phosphoadenylyl 5'-phosphosulfate + dehydroepiandrosterone -> adenosine 3',5'-bisphosphate + dehydroepiandrosterone 3-sulfate
Substrates and products: 3'-phosphoadenylyl 5'-phosphosulfate + 7-hydroxymethyl-12-methylbenz[a]anthracene -> adenosine 3',5'-bisphosphate + ? (bioactivation to an electrophilic sulfuric acid ester metabolite); 3'-phosphoadenylyl 5'-phosphosulfate + dehydroepiandrosterone -> adenosine 3',5'-bisphosphate + dehydroepiandrosterone 3-sulfate (i.e. androst-5-ene-3beta-ol-17-one)
Inhibitors (-): adenosine 3',5'-bisphosphate (potent, competitive inhibition)
Specific activity: 0.0000006 µmol/min/mg (male rat liver cytosol, substrate 7-hydroxymethyl-12-methylbenz[a]anthracene); 0.00002 µmol/min/mg (female rat liver cytosol, substrate 7-hydroxymethyl-12-methylbenz[a]anthracene)
Localisation: cytosol
Source tissue: liver
pH optimum: 6.5 (assay at)
Temperature optimum: 37 °C (assay at)

Barnes, S.; Burhol, P.G.; Zander, R.; Haggstrom, G.; Settine, R.L.; Hirschowitz, B.I. Enzymic sulfation of glycochenodeoxycholic acid by tissue fractions from adult hamsters (1979), J. Lipid Res., 20, 952-959.
Organisms: Mesocricetus auratus
Natural substrates and products: 3'-phosphoadenylyl 5'-phosphosulfate + glycochenodeoxycholate -> adenosine 3',5'-bisphosphate + ?
Substrates and products: 3'-phosphoadenylyl 5'-phosphosulfate + glycochenodeoxycholate -> adenosine 3',5'-bisphosphate + ? (product: product identification)
Metals and ions: Mg2+ (required for activity, best at 2.5 mM); activity is independent of ionic strength in the range of 25-125 mM
Inhibitors (-): chenodeoxycholate (competitive, 50% inhibition at about 0.1 mM); glycolithocholate (competitive, 50% inhibition at 0.04 mM); ursodeoxycholate (competitive, 50% inhibition at about 0.1 mM)
Ki: 0.018 mM for glycolithocholate (pH 7.0, 37°C); 0.071 mM for chenodeoxycholate (pH 7.0, 37°C); 0.083 mM for ursodeoxycholate (pH 7.0, 37°C)
KM: 0.00023 mM for glycochenodeoxycholate (male hamster, pH 7.0, 37°C, physiological substrate concentration); 0.00142 mM for glycochenodeoxycholate (female hamster, pH 7.0, 37°C, physiological substrate concentration); 0.079 mM for glycochenodeoxycholate (female hamster, pH 7.0, 37°C, saturating substrate concentration); 0.317 mM for glycochenodeoxycholate (male hamster, pH 7.0, 37°C, saturating substrate concentration)
Specific activity: 0.000003 µmol/min/mg (adrenal gland supernatant fraction); 0.000004 µmol/min/mg (proximal intestine supernatant fraction, female hamster); 0.000005 µmol/min/mg (proximal intestine supernatant fraction, male hamster); 0.000017 µmol/min/mg (liver supernatant fraction, male hamster); 0.000062 µmol/min/mg (liver supernatant fraction, female hamster)
Localisation: soluble
Source tissue: adrenal gland; intestine (proximal); liver; no activity in herat, spleen, skeletal muscle, brain, distal small intestine, and large intestine, activity is higher in femal than in male hamsters
pH optimum: 7
pH range: 6-8
Temperature optimum: 37 °C (assay at)
Storage: -20°C, hepatic and intestinal supernatant fractions, completely stable for at least 6 months

Barnes, S.; Buchina, E.S.; King, R.J.; McBurnett, T.; Taylor, K.B. Bile acid sulfotransferase I from rat liver sulfates bile acids and 3-hydroxy steroids: purification, N-terminal amino acid sequence, and kinetic properties (1989), J. Lipid Res., 30, 529-540.
Organisms: Rattus norvegicus
Reaction and mechanism: 3'-phosphoadenylyl sulfate + glycochenodeoxycholate = adenosine 3',5'-bisphosphate + glycochenodeoxycholate 7-sulfate (the enzyme is identical with the hydrosteroid sulfotransferase 2)
Natural substrates and products: the enzyme is involved in prevention of toxicity of monohydroxy bile acids
Substrates and products: 3'-phosphoadenylyl 5'-phosphosulfate + 3beta-hydroxy-5beta-cholanoic acid -> adenosine 3',5'-bisphosphate + 3beta-hydroxy-5beta-cholanoic acid 3-sulfate; 3'-phosphoadenylyl 5'-phosphosulfate + chenodeoxycholate -> adenosine 3',5'-bisphosphate + chenodeoxycholate 3-sulfate (low activity); 3'-phosphoadenylyl 5'-phosphosulfate + cortisol -> adenosine 3',5'-bisphosphate + ? (low activity); 3'-phosphoadenylyl 5'-phosphosulfate + dehydroepiandrosterone -> adenosine 3',5'-bisphosphate + dehydroepiandrosterone 3-sulfate (i.e. androst-5-ene-3beta-ol-17-one, best substrate); 3'-phosphoadenylyl 5'-phosphosulfate + deoxycholate -> adenosine 3',5'-bisphosphate + deoxycholate 3-sulfate (i.e. 3alpha,12alpha-dihydroxy-5beta-cholan-24-oic acid, low activity); 3'-phosphoadenylyl 5'-phosphosulfate + estradiol -> adenosine 3',5'-bisphosphate + ? (low activity); 3'-phosphoadenylyl 5'-phosphosulfate + glycochenodeoxycholate -> adenosine 3',5'-bisphosphate + ? (low activity); 3'-phosphoadenylyl 5'-phosphosulfate + glycodeoxycholate -> adenosine 3',5'-bisphosphate + ?; 3'-phosphoadenylyl 5'-phosphosulfate + glycolithocholate -> adenosine 3',5'-bisphosphate + glycolithocholate 3-sulfate (low activity); 3'-phosphoadenylyl 5'-phosphosulfate + glycolithocholate -> adenosine 3',5'-bisphosphate + glycolithocholate 3-sulfate (i.e. N-(3-hydroxy-5beta-cholanoyl)glycine); 3'-phosphoadenylyl 5'-phosphosulfate + lithocholate -> adenosine 3',5'-bisphosphate + lithocholate 3-sulfate (low activity); 3'-phosphoadenylyl 5'-phosphosulfate + taurochenodeoxycholate -> adenosine 3',5'-bisphosphate + ? (low activity); 3'-phosphoadenylyl 5'-phosphosulfate + taurodeoxycholate -> adenosine 3',5'-bisphosphate + ?; 3'-phosphoadenylyl 5'-phosphosulfate + taurolithocholate -> adenosine 3',5'-bisphosphate + taurolithocholate 3-sulfate (low activity); 3'-phosphoadenylyl 5'-phosphosulfate + testosterone -> adenosine 3',5'-bisphosphate + ? (low activity); substrate specificity, enzyme is most active with bile acids or steroids possessing a 3beta-hydroxy group and a 5-6 double bond or a trans A-B ring junction at the steroid nucleus, poor or no activity with cholate and conjugates, ursodeoxycholate, hyodeoxycholate, 3alpha,6alpha-dihydroxy-5beta-cholanoate, overview
Metals and ions: Mg2+ (maximal activity at 5 mM MgCl2, Mg2+ is not essential for activity); NaCl (induces aggregation of the purified enzyme at 0.5 M)
Inhibitors (-): 3,6-dioxo-5alpha-cholanoate; 3,6-dioxo-5beta-cholanoate; 3,7-dioxo-5beta-cholanoate; 3-oxo-5beta-cholanic acid (80-90% inhibition at equimolar amounts); 3alpha,6beta-dihydroxy-5beta-cholanoate; 6-oxolithocholate; 7-oxolithocholate; chenodeoxycholate; hyodeoxycholate; no inhibition by 3,12-dioxo-5beta-cholanoate; ursodeoxycholate
Ki: 0.26 mM for 3-oxo-5beta-cholanic acid (pH 6.5, 37°C, 5 mM MgCl2)
KM: hyperbolic kinetics, allosteric effect; 0.00024 mM for 3beta-hydroxy-5beta-cholanoic acid (pH 6.5, 37°C, 5 mM MgCl2); 0.00072 mM for dehydroepiandrosterone (pH 6.5, 37°C, 5 mM MgCl2)
Specific activity: 0.0187 µmol/min/mg (purified enzyme)
Localisation: cytosol
Source tissue: liver
Subunits: x * 30000, SDS-PAGE
Molecular weight: the enzyme shows dfferent higher aggregation forms; 30000 Da (x * 30000, SDS-PAGE)
pH optimum: 6.5 (at 5 mM Mg2+, broad optimum at pH 5.5-7.5)
pH range: 5-8
Temperature optimum: 37 °C (assay at)
pI: 5.3 (isoelectric focusing)
Storage: 4°C, 0.1 mg/ml purified enzyme, 3 weeks, no loss of activity
Purification: 157fold by ultracentrifugation, ion exchange chromatography, and adenosine 3',5'-bisphosphate affinity chromatpgraphy

Enzyme: EC 2.8.2.34: glycochenodeoxycholate sulfotransferase.
KEGG pathways: Steroid hormone biosynthesis
Takikawa 1986, Protein: male sprague-dawley rats [Rattus norvegicus]
Collins 1987, Names used: bile acid sulfotransferase
McKinney 1986, Protein: male sprague-dawley rats
Maghsoudloo 1992, Names used: BAST; bile acid sulfotransferase
Suckling 1993, Names used: BAST; bile acid sulfotransferase
Falany 1992, Protein: Sprague-Dawley rats
Falany 1992, Names used: BAST I; bile acid sulfotransferase I; hydroxysteroid/bile acid sulfotransferase
Barnes 1979, Names used: BAST; bile acid:PAPS:sulfotransferase
Barnes 1989, Protein: female Sprague-Dawley rats
Barnes 1989, Names used: BAST I; bile acid sulfotransferase I; bile acid:3'phosphoadenosine-5'phosphosulfate:sulfotransferase; the enzyme is identical with the hydrosteroid sulfotransferase 2